RHEA:25282: squalene monooxygenase

Enzyme classification: EC 1.14.14.17, squalene monooxygenase
Equation: squalene + reduced [NADPH--hemoprotein reductase] + O2 = (S)-2,3-epoxysqualene + oxidized [NADPH--hemoprotein reductase] + H2O + H(+)
Left side:
- squalene: CHEBI:15440; formula C30H50, charge 0; SMILES CC(C)=CCC/C(C)=C/CC/C(C)=C/CC/C=C(\C)CC/C=C(\C)CCC=C(C)C
- reduced [NADPH--hemoprotein reductase]: GENERIC:11964; reactive part FMNH2 (CHEBI:57618)
- O2 [dioxygen]: CHEBI:15379; formula O2, charge 0; SMILES O=O
Right side:
- (S)-2,3-epoxysqualene: CHEBI:15441; formula C30H50O, charge 0; SMILES CC(C)=CCC/C(C)=C/CC/C(C)=C/CC/C=C(\C)CC/C=C(\C)CC[C@@H]1OC1(C)C
- oxidized [NADPH--hemoprotein reductase]: GENERIC:11965; reactive part FMN (CHEBI:58210)
- H2O [water]: CHEBI:15377; formula H2O, charge 0; SMILES O
- H(+) [hydron]: CHEBI:15378; formula H, charge 1; SMILES [H+]
Reaction SMILES (left to right): CC(C)=CCC/C(C)=C/CC/C(C)=C/CC/C=C(\C)CC/C=C(\C)CCC=C(C)C.CC1=C(C)C=C2C(=C1)NC1=C(NC(=O)NC1=O)N2C[C@H](O)[C@H](O)[C@H](O)COP(=O)([O-])[O-].O=O>>CC(C)=CCC/C(C)=C/CC/C(C)=C/CC/C=C(\C)CC/C=C(\C)CC[C@@H]1OC1(C)C.CC1=C(C)C=C2C(=C1)/N=C1/C(=O)[N-]C(=O)N=C1N2C[C@H](O)[C@H](O)[C@H](O)COP(=O)([O-])[O-].[H]O[H].[H+]
Status: approved, chemically balanced.
Gene Ontology function: GO:0004506 squalene monooxygenase activity
Cross-references: MetaCyc SQUALENE-MONOOXYGENASE-RXN; KEGG R02874

Enzymes curated in Swiss-Prot (20 proteins, 13 organisms):
- Arabidopsis thaliana (Mouse-ear cress): SQE6, Squalene epoxidase 6 (O65402; by similarity); SQE4, Squalene epoxidase 4 (O65403; by similarity); SQE5, Squalene epoxidase 5 (O65404; by similarity); SQE2, Squalene epoxidase 2, mitochondrial (O81000; experimental; PMID:17426032); SQE3, Squalene epoxidase 3 (Q8VYH2; experimental; PMID:17426032); SQE1, Squalene epoxidase 1 (Q9SM02; experimental; PMID:17426032)
- Candida albicans (strain SC5314 / ATCC MYA-2876) (Yeast): ERG1, Squalene epoxidase ERG1 (Q92206; physiological direction left-to-right; experimental; PMID:3877503, PMID:6378256, PMID:9161422)
- Homo sapiens (Human): SQLE, Squalene monooxygenase (Q14534; experimental; PMID:10666321, PMID:30626872)
- Rattus norvegicus (Rat): Sqle, Squalene monooxygenase (P52020; experimental; PMID:17112472, PMID:7814369)
- Saccharomyces cerevisiae (strain ATCC 204508 / S288c) (Baker's yeast): ERG1, Squalene epoxidase ERG1 (P32476; experimental; PMID:1743514, PMID:8358382, PMID:9450962)
- Aspergillus fumigatus (strain ATCC MYA-4609 / CBS 101355 / FGSC A1100 / Af293) (Neosartorya fumigata): erg1, Squalene epoxidase erg1 (E9R5G2; by similarity)
- Brassica napus (Rape): SQP1,2, Squalene monooxygenase 1,2 (O65726; by similarity); SQP1,1, Squalene monooxygenase 1,1 (O65727; by similarity)
- Candida glabrata (strain ATCC 2001 / BCRC 20586 / JCM 3761 / NBRC 0622 / NRRL Y-65 / CBS 138) (Yeast) (Nakaseomyces glabratus): ERG1, Squalene monooxygenase (O13306; by similarity)
- Eremothecium gossypii (strain ATCC 10895 / CBS 109.51 / FGSC 9923 / NRRL Y-1056) (Yeast) (Ashbya gossypii): ERG1, Squalene monooxygenase (Q75F69; by similarity)
- Gibberella zeae (strain ATCC MYA-4620 / CBS 123657 / FGSC 9075 / NRRL 31084 / PH-1) (Wheat head blight fungus) (Fusarium graminearum): ERG1, Squalene epoxidase ERG1 (I1RQ76; physiological direction left-to-right; by similarity)
- Mus musculus (Mouse): Sqle, Squalene monooxygenase (P52019; by similarity)
- Panax ginseng (Korean ginseng): SQE2, Squalene monooxygenase SE2 (B7TWW5; physiological direction left-to-right; by similarity; PMID:29509695); SQE1, Squalene monooxygenase SE1 (O48651; physiological direction left-to-right; by similarity; PMID:29509695)
- Schizosaccharomyces pombe (strain 972 / ATCC 24843) (Fission yeast): erg1, Squalene epoxidase erg1 (Q9C1W3; physiological direction left-to-right; curator inference; PMID:33223513)

Literature: PMID:23583456, PMID:17112472, PMID:8358382, PMID:10666321, PMID:885856, PMID:15013417, PMID:17426032, PMID:15761033, PMID:234459
